MNXR136470: rbs_242

Reaction: 2-deoxy-alpha-D-ribose 1-phosphate (MNXM1108138) + Thymine (MNXM1369303) = 2'-deoxyuridine (MNXM492) + phosphate (MNXM9)
Not balanced or not checked.
Compounds:
- 2-deoxy-alpha-D-ribose 1-phosphate (MNXM1108138; chebi:57259), C5H9O7P, charge -2, SMILES O=P([O-])([O-])O[C@@H]1C[C@H](O)[C@@H](CO)O1
- Thymine (MNXM1369303; seedM:cpd00151), C5H6N2O2, charge 0, SMILES CC1C=NC(=O)NC1=O
- 2'-deoxyuridine (MNXM492; chebi:16450), C9H12N2O5, charge 0, SMILES O=C1C=CN([C@H]2C[C@H](O)[C@@H](CO)O2)C(=O)N1
- phosphate (MNXM9; chebi:43474), HO4P, charge -2, SMILES [H]OP(=O)([O-])[O-]

The same reaction in each source database:
- ModelSEED rxn11089 (rbs_242): Phosphate + Deoxyuridine = Thymine + deoxyribose-1-phosphate
